One lipid class (a kind of Ceramide phosphomannosylinositol), from SwissLipids.
SMILES: C(CCCCC[C@H]([C@H]([C@H](COP(=O)(O[C@H]1[C@@H]([C@H]([C@@H]([C@H]([C@H]1O)O)O)O)OC2[C@H]([C@H]([C@@H]([C@H](O2)CO)O)O)O)[O-])NC(=O)*)O)O)CCCCCCCC

Name of this entry: Ceramide phosphomannosylinositol (t18:0).